Organism: Cereibacter sphaeroides (strain ATCC 17029 / ATH 2.4.9) (Rhodobacter sphaeroides)

Sub-pathway: biotin from 7,8-diaminononanoate
Step 2 of 2: Biotin synthase, gene bioB (Rsph17029_0574), UniProt A3PH74, EC 2.8.1.6
  (4R,5S)-dethiobiotin + (sulfur carrier)-SH + 2 reduced [2Fe-2S]-[ferredoxin] + 2 S-adenosyl-L-methionine = (sulfur carrier)-H + biotin + 2 5'-deoxyadenosine + 2 L-methionine + 2 oxidized [2Fe-2S]-[ferredoxin] [RHEA:22060]
  Cofactors: [4Fe-4S] cluster, [2Fe-2S] cluster
  Evidence for the pathway: by sequence model

Pathway: biotin biosynthesis (cofactor biosynthesis) in Cereibacter sphaeroides (strain ATCC 17029 / ATH 2.4.9) (Rhodobacter sphaeroides).
